Enzyme: Transferred to 1.3.99.3
EC 1.3.2.2
Class: Oxidoreductases > Acting on the CH-CH group of donors > With a cytochrome as acceptor

## Comment
  Transferred entry: acyl-CoA dehydrogenase. Now EC 1.3.99.3, acyl-CoA dehydrogenase

## History
  EC 1.3.2.2 created 1961, deleted 1964
